A KEGG ortholog group

Reactions catalysed:
2,4,6/3,5-Pentahydroxycyclohexanone <=> 3D-3,5/4-Trihydroxycyclohexane-1,2-dione + H2O (R02782)
2,4,6/3,5-Pentahydroxycyclohexanone <=> D-2,3-Diketo 4-deoxy-epi-inositol + H2O (R05659)

Pathways:
Inositol phosphate metabolism (map00562)
Metabolic pathways (map01100)
Microbial metabolism in diverse environments (map01120)

Functional classification:
Enzymes > 4. Lyases > 4.2  Carbon-oxygen lyases > 4.2.1  Hydro-lyases > 4.2.1.44  myo-inosose-2 dehydratase

Name of this ortholog: inosose dehydratase
KEGG ortholog K03335
Symbol: iolE
EC: 4.2.1.44

Genes in model organisms:
Bacillus subtilis subsp. subtilis 168: iolE

Cross-references:
COG: COG1082
GO: 0050114

References:
Yoshida K et al. The fifth gene of the iol operon of Bacillus subtilis, iolE, encodes 2-keto-myo-inositol dehydratase. Microbiology 150:571-80 (2004) doi:10.1099/mic.0.26768-0
